Choline and folate metabolic pathways intersect
Importance of methyl donors during reproduction. Steven H Zeisel. Am J Clin Nutr. 2009 Feb;89(2):673S-677S. PMC2628952, F1

Choline and folate metabolic pathways intersect. Choline, via its metabolite betaine, is a methyl donor in the formation of methionine from homocysteine. In a parallel pathway, 5-methyl tetrahydrofolate serves as the methyl donor.
